MNXR168324: reaction in the MetaNetX namespace

Reaction: S-sulfanyl-L-cysteinyl-[cysteine desulfurase] (MNXM1090430) + [ThiS sulfur-carrier protein]-C-terminal Gly-Gly-AMP (MNXM1090600) + AH2 (MNXM1105763) = L-cysteinyl-[cysteine desulfurase] (MNXM1090431) + [ThiS sulfur-carrier protein]-C-terminal-Gly-aminoethanethioate (MNXM1563510) + A (MNXM35) + AMP (MNXM728294)
Not balanced or not checked.
Compounds:
- S-sulfanyl-L-cysteinyl-[cysteine desulfurase] (MNXM1090430; rheaG:12157)
- [ThiS sulfur-carrier protein]-C-terminal Gly-Gly-AMP (MNXM1090600; rheaG:12910)
- AH2 (MNXM1105763; chebi:17499), H4*, charge 0, SMILES [H][*]([H])([H])[H]
- L-cysteinyl-[cysteine desulfurase] (MNXM1090431; rheaG:12158)
- [ThiS sulfur-carrier protein]-C-terminal-Gly-aminoethanethioate (MNXM1563510; rheaG:19908)
- A (MNXM35; chebi:13193), H4*, charge 0, SMILES [H][*]([H])([H])[H]
- AMP (MNXM728294; chebi:456215), C10H12N5O7P, charge -2, SMILES NC1=NC=NC2=C1N=CN2[C@@H]1O[C@H](COP(=O)([O-])[O-])[C@@H](O)[C@H]1O

The same reaction in each source database:
- Rhea 43340: [ThiS sulfur-carrier protein]-C-terminal Gly-Gly-AMP + S-sulfanyl-L-cysteinyl-[cysteine desulfurase] + AH2 = [ThiS sulfur-carrier protein]-C-terminal-Gly-aminoethanethioate + L-cysteinyl-[cysteine desulfurase] + A + AMP + 2 H(+)
